Hetastarch (USAN)
KEGG drug D03335
Also called: Hydroxyethyl starch (USAN); Hydroxyethylated starch (JAN); Hydroxyethylstarch; Hespan (TN)

[Efficacy]
Plasma volume extender

[Classification]
Anatomical Therapeutic Chemical (ATC) classification > B BLOOD AND BLOOD FORMING ORGANS > B05 BLOOD SUBSTITUTES AND PERFUSION SOLUTIONS > B05A BLOOD AND RELATED PRODUCTS > B05AA Blood substitutes and plasma protein fractions > B05AA07 Hydroxyethylstarch
Therapeutic category of drugs in Japan > 3  Agents affecting metabolism > 33  Blood and body fluid agents > 331  Blood substitutes > 3319  Others
New drug approvals in Japan [br08318.html] > Drugs with new active ingredients

[Comment]
Therapeutic category: 3319
ATC code: B05AA07
Product: D03335<JP/US>

[Cross-references]
CAS: 9005-27-0
PubChem: 17397485
